MNXR142519: Cytochrome b-c1 complex subunit Rieske, mitochondrial

Reaction: 2 ubiquinone-9 (MNXM1363635) + 4 Cytochrome c2 (MNXM731962) = 2 ubiquinol-6 (MNXM5319) + 4 Cytochrome c3 (MNXM731953)
Not balanced or not checked.
Compounds:
- ubiquinone-9 (MNXM1363635; chebi:18160), C54H82O4, charge 0, SMILES COC1=C(OC)C(=O)C(C/C=C(\C)CC/C=C(\C)CC/C=C(\C)CC/C=C(\C)CC/C=C(\C)CC/C=C(\C)CC/C=C(\C)CC/C=C(\C)CCC=C(C)C)=C(C)C1=O
- Cytochrome c2 (MNXM731962; seedM:cpd00110), C42H42FeN8O8S2*4, charge -2, SMILES [*]NC(=O)[C@H](CSC(C)C1=C(C)C2=N/C1=C\C1=C(C)C(CCC(=O)[O-])=C3/C=C4\N=C(/C=C5/C(C)=C(C(C)SC[C@H](NC([*])=O)C(=O)N[*])/C(=C/2)N5[Fe]N13)C(C)=C4CCC(=O)[O-])NC([*])=O
- ubiquinol-6 (MNXM5319; chebi:52970), C39H60O4, charge 0, SMILES COC1=C(O)C(C)=C(C/C=C(\C)CC/C=C(\C)CC/C=C(\C)CC/C=C(\C)CC/C=C(\C)CCC=C(C)C)C(O)=C1OC
- Cytochrome c3 (MNXM731953; seedM:cpd00109), C42H42FeN8O8S2*4, charge -1, SMILES [*]NC(=O)[C@H](CSC(C)C1=C(C)C2=N/C1=C\C1=C(C)C(CCC(=O)[O-])=C3/C=C4\N=C(/C=C5/C(C)=C(C(C)SC[C@H](NC([*])=O)C(=O)N[*])/C(=C/2)N5[Fe+]N13)C(C)=C4CCC(=O)[O-])NC([*])=O

The same reaction in each source database:
- ModelSEED rxn13077 (Cytochrome b-c1 complex subunit Rieske, mitochondrial; Cytochrome b-c1 complex subunit Rieske; RIP1): 1.5 H+ + 2 Cytochrome c3+ + Ubiquinol-6 = 2 Cytochrome c2+ + Ubiquinone-9
